Methanogenesis from methylated amine in Methanosarcina acetivorans (strain ATCC 35395 / DSM 2834 / JCM 12185 / C2A)

Class: One-carbon metabolism

Member: Methylcobamide:CoM methyltransferase MtbA, gene mtbA (MA_0146), UniProt P58869, EC 2.1.1.247
  methyl-Co(III)-[methylamine-specific corrinoid protein] + coenzyme M = Co(I)-[methylamine-specific corrinoid protein] + methyl-coenzyme M + H(+) [RHEA:18773]
  Cofactors: Zn(2+)
